Reaction: N-Acetylneuraminate + D-Galactosyl-N-acetyl-D-galactosaminyl-(N-acetylneuraminyl)-D- galactosyl-D-glucosylceramide <-> H2O + N-Acetylneuraminyl-D-galactosyl-N-acetyl-D-galactosaminyl-(N- acetylneuraminyl)-D-galactosyl-D-glucosylceramide (SABIO-RK)
KEGG Reaction: R04650
MetaNetX Reaction: MNXR148882
Rhea Reaction: 47857 47856 47859 47858

Also curated for: Homo sapiens EC 3.2.1.18 exo-alpha-sialidase (PMID 10861246); Homo sapiens EC 3.2.1.18 exo-alpha-sialidase (PMID 11298736); Homo sapiens EC 3.2.1.18 exo-alpha-sialidase (PMID 14613940); Homo sapiens EC 3.2.1.18 exo-alpha-sialidase (PMID 3360767); Homo sapiens EC 3.2.1.18 exo-alpha-sialidase (PMID 3654592); Homo sapiens EC 3.2.1.18 exo-alpha-sialidase (PMID 4994328); Rattus norvegicus EC 3.2.1.18 exo-alpha-sialidase (PMID 4711815).